(S)-6-Hydroxynicotine (cpd00777) in ModelSEED biochemistry

formula C10H15N2O, charge 1, mass 178.0; SMILES C[NH+]1CCC[C@H]1c1ccc(=O)[nH]c1; InChIKey ATRCOGLZUCICIV-VIFPVBQESA-O

Synonyms: (2S)-2-(6-hydroxypyridin-3-yl)-1-methylpyrrolidinium; (S)-5-(1-methyl-pyrrolidin-2-yl)-1H-pyridin-2-one; (S)-5-(1-methyl-pyrrolidin-2-yl)-pyridin-2-ol; (S)-6-hydroxynicotinium; (S)-6-hydroxynicotinium cation; 5-[(2S)-1-methylpyrrolidin-2-yl]pyridin-2-ol; L-6-hydroxynicotine

KEGG C01056; MetaCyc CPD-125; ChEBI 58182

Formed in:
- H2O + A + (R,S)-Nicotine <=> (S)-6-Hydroxynicotine + AH2 (rxn06265, EC 1.5.99.4)
- H2O + Nicotine + A <=> (S)-6-Hydroxynicotine + AH2 (rxn15374, EC 1.5.99.4)
- H2O + A + (R)-Nicotine <=> (S)-6-Hydroxynicotine + AH2 (rxn15375, EC 1.5.99.4)
- H2O + Nicotine + Acceptor <=> (S)-6-Hydroxynicotine + Donor-H2 (rxn20276, EC 1.5.99.4)
- H2O + Nicotine + Sulfur-Acceptors <=> 2 H+ + (S)-6-Hydroxynicotine + Donor-H2 (rxn48931)
- H2O + Nicotine + Oxidized-Pseudoazurins <=> 2 H+ + (S)-6-Hydroxynicotine + Reduced-Pseudoazurins (rxn60059)
Consumed in:
- H2O + O2 + (S)-6-Hydroxynicotine => H2O2 + 6-Hydroxypseudooxynicotine (rxn02292, EC 1.5.3.5)
- O2 + (S)-6-Hydroxynicotine <=> H2O2 + H+ + 6-hydroxy-N-methylmyosmine (rxn47220)